Enalapril
Canis lupus familiaris, Comparative Toxicogenomics Database, MeSH D004656

Enalapril results in decreased expression of mRNA:
- KCND3 (PMID 19732978)

Enalapril results in increased expression of mRNA:
- NOS3 (PMID 12019275)

Enalapril results in decreased expression of protein:
- NPPA (PMID 12019275)

Enalapril results in increased activity of protein:
- REN (PMID 12019275)

Interactions in context:
- [Ranolazine co-treated with Enalapril] affects the expression of ATP2A2 protein (PMID 18820026)
- [Ranolazine co-treated with Enalapril] affects the expression of EGR1 protein (PMID 18820026)
- [Ranolazine co-treated with Enalapril] affects the expression of GATA4 protein (PMID 18820026)
- [Ranolazine co-treated with Enalapril] affects the expression of NAB1 protein (PMID 18820026)
- FR 173657 inhibits the reaction [Enalapril results in increased expression of NOS3 mRNA] (PMID 12019275)
- FR 173657 inhibits the reaction [Enalapril results in decreased expression of NPPA protein] (PMID 12019275)
- [Enalapril co-treated with FR 173657] results in increased activity of REN protein (PMID 12019275)
- [Ranolazine co-treated with Enalapril] affects the expression of SLC8A1 protein (PMID 18820026)

Effects on cell and tissue processes:
- Enalapril results in decreased regulation of blood pressure, in Cardiovascular System (PMID 2238764)
- Enalapril results in increased regulation of heart rate, in Heart (PMID 2238764)
- Enalapril results in decreased vasoconstriction, in Heart, Blood Vessels (PMID 8640982)
